Organism: Shigella dysenteriae

Member: Alanine racemase, biosynthetic, gene alr, UniProt Q932V0, EC 5.1.1.1
  L-alanine = D-alanine [RHEA:20249]
  Cofactors: pyridoxal 5'-phosphate
  Function: Catalyzes the interconversion of L-alanine and D-alanine.

Pathway: peptidoglycan biosynthesis (cell wall biogenesis) in Shigella dysenteriae.
